Target: CXCL12α

Ligands:
- LIT-927 (inhibitor, binding, selective; pIC50 6.6; human; PMID 30106292)
- olaptesed pegol (inhibitor, binding, selective; pIC50 7.2; human; PMID 24277076)